Drug: Gadoteric acid (INN)
KEGG drug D08007
Also called: Artirem (TN)

Properties
* Formula: C16H25N4O8. Gd
* Exact mass: 559.0914
* Mol weight: 558.64

Efficacy
* Diagnostic aid (contrast medium, NMR-tonography)

Classification
* Anatomical Therapeutic Chemical (ATC) classification > V VARIOUS > V08 CONTRAST MEDIA > V08C MAGNETIC RESONANCE IMAGING CONTRAST MEDIA > V08CA Paramagnetic contrast media > V08CA02 Gadoteric acid

Comment
* ATC code: V08CA02
* Chemical structure group: DG01183
* Product (DG01183): D03355<JP/US>

Cross-references
* CAS: 72573-82-1
* PubChem: 96024700
* LigandBox: D08007
